Ortholog: cone-rod homeobox protein
KEGG ortholog K09337
Symbol: CRX

[Diseases]
Cone-rod dystrophy and cone dystrophy (H00481)
Leber congenital amaurosis (H00837)

[Functional classification]
KEGG Orthology (KO) > Brite Hierarchies > Protein families: genetic information processing > Transcription factors
Transcription factors > Eukaryotic type > Helix-turn-helix > Homeo domain Paired-related

[Genes in model organisms]
Homo sapiens (human): CRX
Mus musculus (house mouse): Crx
Rattus norvegicus (rat): Crx
Danio rerio (zebrafish): otx5

[References]
Kimura A et al. Both PCE-1/RX and OTX/CRX interactions are necessary for photoreceptor-specific gene expression. J Biol Chem 275:1152-60 (2000) doi:10.1074/jbc.275.2.1152
Furukawa T et al. Crx, a novel otx-like homeobox gene, shows photoreceptor-specific expression and regulates photoreceptor differentiation. Cell 91:531-41 (1997) PMID:9390562
